reductive glycine pathway of autotrophic CO2 fixation (MetaCyc pathway; reactions matched in BKMS-react)

- formate dehydrogenase (cytochrome-c-553) (EC 1.17.2.3); formate dehydrogenase (cytochrome) (EC 1.2.2.1): formate + 2 ferricytochrome c-553 = CO2 + 2 ferrocytochrome c-553 + H+
   note: natural substrates, generic, protein
   ids: KEGG R03215; MetaCyc 1.2.2.3-RXN; BRENDA BR29427
- formate-tetrahydrofolate ligase (EC 6.3.4.3) [Homo sapiens MTHFD1, MTHFD1L; Mus musculus Mthfd1, Mthfd1l; Saccharomyces cerevisiae S288C ADE3, MIS1; Arabidopsis thaliana THFS]: ATP + formate + tetrahydrofolate = ADP + phosphate + 10-formyltetrahydrofolate
   note: natural substrates
   ids: KEGG R00943; MetaCyc FORMATETHFLIG-RXN; SABIO-RK 51; BRENDA BR140,BS441068
- pyruvate synthase (EC 1.2.7.1); 2-oxoacid oxidoreductase (ferredoxin) (EC 1.2.7.11); 3-methyl-2-oxobutanoate dehydrogenase (ferredoxin) (EC 1.2.7.7): pyruvate + CoA + oxidized ferredoxin = acetyl-CoA + CO2 + reduced ferredoxin + 2 H+
   note: natural substrates, generic, protein
   ids: KEGG R01196; MetaCyc PYRUFLAVREDUCT-RXN; BRENDA BR29433
- acetate kinase (EC 2.7.2.1) [Escherichia coli K-12 ackA, eutP, eutQ; Bacillus subtilis subsp. subtilis str. 168 ackA]; propionate kinase (EC 2.7.2.15) [Escherichia coli K-12 tdcD]; carbamate kinase (EC 2.7.2.2) [Escherichia coli K-12 allK]; phosphoribosylglycinamide formyltransferase 1 (EC 2.1.2.2) [Homo sapiens GART; Mus musculus Gart; Saccharomyces cerevisiae S288C ADE8; Escherichia coli K-12 purN; Arabidopsis thaliana PUR3; Bacillus subtilis subsp. subtilis str. 168 purN]: ATP + acetate = ADP + acetyl phosphate
   note: natural substrates
   ids: KEGG R00315; MetaCyc ACETATEKIN-RXN; SABIO-RK 71; BRENDA BR47820
- acetate-CoA ligase (EC 6.2.1.1) [Homo sapiens ACSS1, ACSS2, ACSS3, DIP2A; Mus musculus Acss1, Acss2, Acss3, Dip2a; Saccharomyces cerevisiae S288C ACS1, ACS2; Escherichia coli K-12 acs; Arabidopsis thaliana ACS, AAE7; Bacillus subtilis subsp. subtilis str. 168 acsA]; propionate-CoA ligase (EC 6.2.1.17) [Homo sapiens ACSS1, ACSS2, ACSM3, ACSS3; Mus musculus Acss1, Acss2, Acsm3, Acss3; Escherichia coli K-12 prpE]; 3-hydroxypropionyl-CoA synthase (EC 6.2.1.36): ATP + acetate + CoA = AMP + diphosphate + acetyl-CoA
   note: two-step reaction (see R00316+R00236); natural substrates
   ids: KEGG R00235; MetaCyc ACETATE--COA-LIGASE-RXN; SABIO-RK 179; BRENDA BR60
- aminomethyltransferase (EC 2.1.2.10) [Homo sapiens AMT; Mus musculus Amt; Saccharomyces cerevisiae S288C GCV1; Escherichia coli K-12 gcvT; Arabidopsis thaliana GDCST; Bacillus subtilis subsp. subtilis str. 168 gcvT]; glycine cleavage system (EC 1.4.1.27); glycine dehydrogenase (aminomethyl-transferring) (EC 1.4.4.2) [Homo sapiens GLDC; Mus musculus Gldc; Saccharomyces cerevisiae S288C GCV2; Escherichia coli K-12 gcvP; Arabidopsis thaliana GLDP1, GLDP2; Bacillus subtilis subsp. subtilis str. 168 gcvPA, gcvPB]: glycine + tetrahydrofolate + NAD+ = 5,10-methylenetetrahydrofolate + NH3 + CO2 + NADH
   note: multienzyme system   multi-step reaction (see R03425+R04125+R03815); Degradation of glycine to ammonia, CO2 and a C1 unit.; natural substrates, multi-step reaction
   ids: KEGG R01221; MetaCyc GCVMULTI-RXN; SABIO-RK 1451; BRENDA BR53167
- glycine reductase (EC 1.21.4.2): acetyl phosphate + NH3 + thioredoxin disulfide + H2O = glycine + phosphate + thioredoxin
   note: natural substrates, generic
   ids: KEGG R07226; MetaCyc RXN-7566; BRENDA BR47373
- methylenetetrahydrofolate dehydrogenase (NAD+) (EC 1.5.1.15) [Homo sapiens MTHFD2L, MTHFD2; Mus musculus Mthfd2l, Mthfd2; Saccharomyces cerevisiae S288C MTD1]; methylenetetrahydrofolate dehydrogenase (NADP+) (EC 1.5.1.5) [Homo sapiens MTHFD1, MTHFD2L; Mus musculus Mthfd1, Mthfd2l; Saccharomyces cerevisiae S288C ADE3, MIS1; Escherichia coli K-12 folD; Arabidopsis thaliana FOLD1, FOLD2, FOLD3, FOLD4; Bacillus subtilis subsp. subtilis str. 168 folD]: 5,10-methylenetetrahydrofolate + NADP+ = 5,10-methenyltetrahydrofolate + NADPH + H+
   note: natural substrates
   ids: KEGG R01220; MetaCyc METHYLENETHFDEHYDROG-NADP-RXN; SABIO-RK 73; BRENDA BR36902,BS454753
- methenyltetrahydrofolate cyclohydrolase (EC 3.5.4.9) [Homo sapiens MTHFD1, MTHFD2L, MTHFD2; Mus musculus Mthfd1, Mthfd2l, Mthfd2; Saccharomyces cerevisiae S288C ADE3, MIS1; Escherichia coli K-12 folD; Arabidopsis thaliana FOLD1, FOLD2, FOLD3, FOLD4; Bacillus subtilis subsp. subtilis str. 168 folD]: 5,10-methenyltetrahydrofolate + H2O = 10-formyltetrahydrofolate
   note: natural substrates
   ids: KEGG R01655; MetaCyc METHENYLTHFCYCLOHYDRO-RXN; SABIO-RK 74; BRENDA BR22746
Gene names in square brackets are Swiss-Prot proteins with that EC number.